Organism: Homo sapiens
EC: 2.5.1.18
Specific function: Functions as glutathione transferase. Catalyzes conjugation of the glutathione (GSH) to artificial substrates 1-chloro-2,4-dinitrobenzene (CDNB) and p-nitrophenyl acetate. Mitigates neuronal oxidative stress during normal postnatal development and in response to oxidative stresses probably through GSH antioxidant defense mechanism (By similarity). May play a role in EPS8 signaling. Binds glutathione (PubMed:19528316).
Domains: LANC_like (PF05147)

## Pathways
Glutathione metabolism (map00480)

## Associated metabolites
1-Chloro-2,4-dinitrobenzene

## Gene Ontology
Biological process: G-protein coupled receptor signaling pathway; regulation of neuron apoptotic process; carbohydrate metabolic process; regulation of oxidative stress-induced neuron death
Cellular component: integral to plasma membrane; plasma membrane; cytoplasm
Molecular function: low-density lipoprotein particle receptor binding; G protein-coupled receptor activity; zinc ion binding; SH3 domain binding; glutathione transferase activity; glutathione binding

## References
PMID 15489334, PMID 9512664, PMID 11474189, PMID 10944443, PMID 15811525

Protein: Glutathione S-transferase LANCL1 (gene LANCL1, UniProt O43813, HMDBP12167); also called 40 kDa erythrocyte membrane protein, LanC-like protein 1, p40